Ligand: DIP-delta
Organism: Drosophila melanogaster

Receptors in cell-cell communication lists:
1. dpr12: listed by FlyPhoneDB2; other; high rank; annotation